Operon: rnz to rpmGC operon
Species: Bacillus subtilis 168
Database: SubtiWiki

Genes in order:
1. rnz (BSU_23840): endoribonuclease Z
2. rpmGC (new_2477758_2477958_c): ribosomal protein L33*
